Candidate Homo sapiens genes, from OCR of the figure and alias matching: BMP4, BMP5, GDF2, BMP15, BMP10, BMP1, BMP2, BMP3, BMP6, BMP7, BMP8B, GDF1, GDF5, GDF3, GDF7, BMP8A, GDF6, IGF1, TGFB1, TGFB2, TGFB3, FGF1, FGF7, FGF8, FGF10, FGF11, FGF12, FGF13, FGF14, FGF23, FGF18, FGF20, FGF22, FGF2, FGF3, FGF4, FGF5, FGF6, FGF9, FGF17, FGF16, FGF19, FGF21, TNFRSF11A

Caption: Schematic of the effects of pictilisib on OS cells and osteoclasts in the tumor microenvironment. In brief, pictilisib inhibited proliferation of OS via cell cycle arrest rather than induction of cell apoptosis. In addition, pictilisib enhanced the sensitivity of OS cells to DOX. Further, tumor-induced osteolysis was effectively prevented by pictilisib.
Paper: Pictilisib Enhances the Antitumor Effect of Doxorubicin and Prevents Tumor-Mediated Bone Destruction by Blockade of PI3K/AKT Pathway. Chao Liang, et al. Front Oncol. 2020;10:615146. PMC7917262, F9
Pathway figure: The effects of pictilisib on OS cells and osteoclasts in the tumor microenvironment
